Cyp11a1, cytochrome P450, family 11, subfamily a, polypeptide 1 (Mus musculus)
============================================================

Lipid-related gene in the LIPID MAPS Proteome Database (LMP000101). Gene ID 13070. UniProt Q9QZ82.

Synonyms: Cyp11a; Cypxia1; D9Ertd411e; P450scc; Scc; cscc
Map Location: 9 B 9 31.63 cM
EC Number: 1.14.15.6
Catalytic Activity: Cholesterol + 6 reduced adrenodoxin + 3 O(2) + 6 H(+) = pregnenolone + 4-methylpentanal + 6 oxidized adrenodoxin + 4 H(2)O. {ECO:0000250 UniProtKB:P05108}.
Cofactor: Name=heme; Xref=ChEBI:CHEBI:30413; Evidence={ECO:0000250 UniProtKB:P05108};
Function: Catalyzes the side-chain cleavage reaction of cholesterol to pregnenolone. {ECO:0000250 UniProtKB:P05108}.
Pathway: Lipid metabolism; C21-steroid hormone metabolism.
Similarity: Belongs to the cytochrome P450 family. {ECO:0000305}.
Subcellular Location: Mitochondrion membrane.
Subunit: Interacts with FDX1/adrenodoxin. {ECO:0000250}.
KEGG pathways: Ovarian steroidogenesis; Steroid hormone biosynthesis
GO function: cholesterol binding (IEA); cholesterol monooxygenase (side-chain-cleaving) activity (IDA); heme binding (ISS); iron ion binding (IEA)
GO process: biphenyl metabolic process (IEA); C21-steroid hormone biosynthetic process (IDA); cellular response to antibiotic (IEA); cellular response to cadmium ion (IEA); cellular response to cAMP (IEA); cellular response to fibroblast growth factor stimulus (IEA); cellular response to follicle-stimulating hormone stimulus (IEA); cellular response to interleukin-1 (IEA); cellular response to lipopolysaccharide (IEA); cellular response to peptide hormone stimulus (IEA); cellular response to transforming growth factor beta stimulus (IEA); cellular response to tumor necrosis factor (IEA); cerebellum development (IEA); cholesterol metabolic process (ISS); dibenzo-p-dioxin metabolic process (IEA); estrogen biosynthetic process (IEA); fractalkine metabolic process (IEA); granulosa cell differentiation (IEA); hippocampus development (IEA); Leydig cell differentiation (IEA); maternal process involved in female pregnancy (IEA); mating behavior (IEA); phenol-containing compound metabolic process (IEA); phthalate metabolic process (IEA); progesterone biosynthetic process (IEA); response to alkaloid (IEA); response to corticosterone (IEA); response to drug (IEA); response to fungicide (IEA); response to gamma radiation (IEA); response to genistein (IEA); response to hydrogen peroxide (IEA); response to insecticide (IEA); response to L-ascorbic acid (IEA); response to salt stress (IEA); response to vitamin E (IEA); Schwann cell differentiation (IEA); testosterone biosynthetic process (IEA)
GO component: mitochondrial crista (IEA); mitochondrion (IDA); perikaryon (IEA)
Domains: Cytochrome P450; Cytochrome P450, E-class, group I; Cytochrome P450, conserved site